Organism: Bos taurus
Type: enzyme
EC: 4.2.1.1
General function: Inorganic ion transport and metabolism
Specific function: Reversible hydration of carbon dioxide.

Associated metabolites
Zinc

Protein: Carbonic anhydrase 3 (gene CA3, UniProt Q3SZX4, BMDBP01062)